YGR161W-A (SGD:S000007369)
GO-CAM causal activity model. Organism: Saccharomyces cerevisiae S288C.

Annotated activities:
- YGR161W-A has RNA binding [sequence similarity: PMID 9582191]
- YGR161W-A acts in retrotransposition [sequence similarity: PMID 9582191]
Other statements:
- YGR161W-A (located in retrotransposon nucleocapsid) [sequence similarity: PMID 9582191]